Pathway: (R)-mevalonate biosynthesis
Organism: Rhizobium meliloti (strain 1021) (Ensifer meliloti) (Sinorhizobium meliloti)

Class: Metabolic intermediate biosynthesis

Sub-pathway: (R)-mevalonate from acetyl-CoA
Step 1 of 3: Acetyl-CoA acetyltransferase, gene phaA (R03262), UniProt P50174, EC 2.3.1.9
  2 acetyl-CoA = acetoacetyl-CoA + CoA [RHEA:21036]
  Location: Cytoplasm
